clorophene
Oryzias latipes, Comparative Toxicogenomics Database, MeSH C004660

Effects on cell and tissue processes:
- [clorophene affects the susceptibility to Testosterone] which results in increased positive regulation of intracellular estrogen receptor signaling pathway, in Tissues (PMID 28728110)
